RAB29 (RAB7, member RAS oncogene family-like 1)
Signalling relations curated in SPIKE. Organism: Homo sapiens.

Interacts with: LSM7 (Y2H) [PMID 17145710]